CCHCR1 (coiled-coil alpha-helical rod protein 1)
Signalling relations curated in SPIKE. Organism: Homo sapiens.

- Interacts with: AHSA1 (Y2H) [PMID 16169070]; TRAF4 (IP) [PMID 16713569]; USP33 (Y2H) [PMID 19118533]; STAR (IP) [PMID 16713569]; MED31 (Y2H) [PMID 16169070]; PRKCG (IP) [PMID 16713569]; RPA1 (Y2H) [PMID 16169070]